Reactions and enzymes of one metabolic pathway
1. xyloglucan + H2O = XXFG xyloglucan oligosaccharide + XLFG xyloglucan oligosaccharide + XLXG xyloglucan oligosaccharide
   enzyme: xyloglucan-specific endo-beta-1,4-glucanase (EC 3.2.1.151) [Arabidopsis thaliana XTH15, XTH31]
   note: This enzyme catalyzes the hydrolysis of (1→4)-D-glucosidic linkages in xyloglucans so as to successively remove oligosaccharides from the chain end.  The enzyme removes XXXG heptasaccharides, XXLG/XLXG octasaccharides and XLLG nonasaccharides from the end of tamarind seed xyloglucan polymers in a processive manner. Hydrolysis occurs at the unsubstituted D-glucopyranose residue in the main backbone. It is not known whether the cleavage takes place at the reducing or non-reducing end of the polymer. Very low activity with ?-D-glucans. The enzyme from Chrysosporium lucknowense shifts to an endoglucanase mode when acting on linear substrates without bulky substituents on the polymeric backbone such as barley ?-glucan.; natural substrates, generic, polymer
   ids: MetaCyc RXN-12401
2. XXFG xyloglucan oligosaccharide + H2O = XXLG xyloglucan oligosaccharide + L-fucopyranose
   enzyme: alpha-L-fucosidase (EC 3.2.1.51) [Homo sapiens FUCA2, FUCA1; Mus musculus Fuca2, Fuca1; Arabidopsis thaliana FUC1, FUC95A, FXG1]
   note: natural substrates, generic, polymer
   ids: MetaCyc RXN-19378
3. XLFG xyloglucan oligosaccharide + H2O = XLLG xyloglucan oligosaccharide + L-fucopyranose
   enzyme: alpha-L-fucosidase (EC 3.2.1.51) [Homo sapiens FUCA2, FUCA1; Mus musculus Fuca2, Fuca1; Arabidopsis thaliana FUC1, FUC95A, FXG1]
   note: natural substrates, generic, polymer
   ids: MetaCyc RXN-19379
4. XLXG xyloglucan oligosaccharide + H2O = XXXG xyloglucan oligosaccharide + D-galactopyranose
   enzyme: beta-galactosidase (EC 3.2.1.23) [Homo sapiens GLB1, GLB1L, GLB1L2, GLB1L3; Mus musculus Glb1, Glb1l, Glb1l2, Glb1l3; Escherichia coli K-12 ebgA, lacZ; Arabidopsis thaliana BGAL10, BGAL11, BGAL12, BGAL13, BGAL14, BGAL15, BGAL16, BGAL17, BGAL1, BGAL2, BGAL3, BGAL4; Bacillus subtilis subsp. subtilis str. 168 yesZ, ganA]
   note: natural substrates, generic, polymer
   ids: MetaCyc RXN-12399
5. XXLG xyloglucan oligosaccharide + H2O = XXXG xyloglucan oligosaccharide + D-galactopyranose
   enzyme: beta-galactosidase (EC 3.2.1.23) [Homo sapiens GLB1, GLB1L, GLB1L2, GLB1L3; Mus musculus Glb1, Glb1l, Glb1l2, Glb1l3; Escherichia coli K-12 ebgA, lacZ; Arabidopsis thaliana BGAL10, BGAL11, BGAL12, BGAL13, BGAL14, BGAL15, BGAL16, BGAL17, BGAL1, BGAL2, BGAL3, BGAL4; Bacillus subtilis subsp. subtilis str. 168 yesZ, ganA]
   note: natural substrates, generic, polymer
   ids: MetaCyc RXN-12398
6. XLLG xyloglucan oligosaccharide + H2O = XXXG xyloglucan oligosaccharide + D-galactopyranose
   enzyme: beta-galactosidase (EC 3.2.1.23) [Homo sapiens GLB1, GLB1L, GLB1L2, GLB1L3; Mus musculus Glb1, Glb1l, Glb1l2, Glb1l3; Escherichia coli K-12 ebgA, lacZ; Arabidopsis thaliana BGAL10, BGAL11, BGAL12, BGAL13, BGAL14, BGAL15, BGAL16, BGAL17, BGAL1, BGAL2, BGAL3, BGAL4; Bacillus subtilis subsp. subtilis str. 168 yesZ, ganA]
   note: natural substrates, generic, polymer
   ids: MetaCyc RXN-12400
7. XXXG xyloglucan oligosaccharide + H2O = isoprimeverose + D-glucopyranose
   enzyme: oligoxyloglucan beta-glycosidase (EC 3.2.1.120)
   note: natural substrates, generic, polymer
   ids: MetaCyc 3.2.1.120-RXN
8. isoprimeverose + H2O = alpha-D-xylose + beta-D-glucose
   enzyme: alpha-D-xyloside xylohydrolase (EC 3.2.1.177) [Escherichia coli K-12 yicI; Arabidopsis thaliana XYL1, XYL2]
   note: natural substrates
   ids: MetaCyc RXN-12402; BRENDA BS417119,BS450093
Gene names in square brackets are Swiss-Prot proteins with that EC number.

Pathway: xyloglucan degradation II (exoglucanase) (MetaCyc pathway; reactions matched in BKMS-react)